References for The Post-GPI Attachment Protein (P-GAP2) Family (TC 9.B.131)

Murakami, H., Y. Wang, H. Hasuwa, Y. Maeda, T. Kinoshita, and Y. Murakami. (2012). Enhanced response of T lymphocytes from Pgap3 knockout mouse: Insight into roles of fatty acid remodeling of GPI anchored proteins. Biochem. Biophys. Res. Commun. 417: 1235-1241.
Nakazawa, N., X. Xu, O. Arakawa, and M. Yanagida. (2019). Coordinated Roles of the Putative Ceramide-Conjugation Protein, Cwh43, and a Mn-Transporting, P-Type ATPase, Pmr1, in Fission Yeast. G3 (Bethesda) 9: 2667-2676.